Klra4 (MGI:MGI:101904)
GO-CAM causal activity model. Organism: Mus musculus.

Other statements:
- Klra4 (located in external side of plasma membrane (part of natural killer cell)) [direct assay: PMID 14707119]
- Klra4 (located in external side of plasma membrane) [direct assay: PMID 23610400]